# homoaconitase
KEGG ortholog K17450
Symbol: ACO2
EC: 4.2.1.-

## Reactions catalysed
(R)-2-Hydroxybutane-1,2,4-tricarboxylate <=> (Z)-But-1-ene-1,2,4-tricarboxylate + H2O (R03444)

## Pathways
Lysine biosynthesis (map00300)
Metabolic pathways (map01100)
Biosynthesis of secondary metabolites (map01110)
Microbial metabolism in diverse environments (map01120)
2-Oxocarboxylic acid metabolism (map01210)
Biosynthesis of amino acids (map01230)

## Modules
Lysine biosynthesis, AAA pathway, 2-oxoglutarate => 2-aminoadipate => lysine (M00030)
Lysine biosynthesis, 2-oxoglutarate => 2-oxoadipate (M00433)

## Functional classification
Enzymes of 2-oxocarboxylic acid metabolism [br01601.html] > 2-Oxoacid chain elongation

## Genes in model organisms
Saccharomyces cerevisiae (budding yeast): ACO2

## Cross-references
COG: COG1048

## References
Fazius F et al. The fungal alpha-aminoadipate pathway for lysine biosynthesis requires two enzymes of the aconitase family for the isomerization of homocitrate to homoisocitrate. Mol Microbiol 86:1508-30 (2012) doi:10.1111/mmi.12076
